Organism: Campylobacter jejuni subsp. doylei (strain ATCC BAA-1458 / RM4099 / 269.97)

Sub-pathway: L-valine from pyruvate
Step 2 of 4: Ketol-acid reductoisomerase (NADP(+)), gene ilvC (JJD26997_1367), UniProt A7H4H9, EC 1.1.1.86
  (2R)-2,3-dihydroxy-3-methylbutanoate + NADP(+) = (2S)-2-acetolactate + NADPH + H(+) [RHEA:22068]
  (2R,3R)-2,3-dihydroxy-3-methylpentanoate + NADP(+) = (S)-2-ethyl-2-hydroxy-3-oxobutanoate + NADPH + H(+) [RHEA:13493]
  Cofactors: Mg(2+)
  Evidence for the pathway: by sequence model
Step 3 of 4: Dihydroxy-acid dehydratase, gene ilvD (JJD26997_0013), UniProt A7H1A6, EC 4.2.1.9
  (2R)-2,3-dihydroxy-3-methylbutanoate => 3-methyl-2-oxobutanoate + H2O [RHEA:24809]
  (2R,3R)-2,3-dihydroxy-3-methylpentanoate => (S)-3-methyl-2-oxopentanoate + H2O [RHEA:27694]
  Cofactors: [2Fe-2S] cluster, Mg(2+)
  Function: Functions in the biosynthesis of branched-chain amino acids. Catalyzes the dehydration of (2R,3R)-2,3-dihydroxy-3-methylpentanoate (2,3-dihydroxy-3-methylvalerate) into 2-oxo-3-methylpentanoate (2-oxo-3-methylvalerate) and of (2R)-2,3-dihydroxy-3-methylbutanoate (2,3-dihydroxyisovalerate) into 2-oxo-3-methylbutanoate (2-oxoisovalerate), the penultimate precursor to L-isoleucine and L-valine, respectively.
  Evidence for the pathway: by sequence model

Pathway: L-valine biosynthesis (amino-acid biosynthesis) in Campylobacter jejuni subsp. doylei (strain ATCC BAA-1458 / RM4099 / 269.97).
